Atu3908 regulon
Agrobacterium tumefaciens str. C58 (Cereon), RegPrecise 3

Regulator family: GntR/Others
Regulator locus tag: Atu3908
Regulog: Atu3908 - Rhizobiales
Regulator type: Transcription factor
Size: 6 genes in 2 operons
Method: comparative genomics reconstruction; positions are relative to the first gene's start codon

Regulated operons:
- Atu3908. Site: TATTGTTCAACAATA at -184 (score 4.6). Genes: Atu3908: Transcriptional regulator, GntR family.
- COG1914-COG1540-COG4336-alhAB-alhC. Site: TATTGTTGAACAATA at -97 (score 4.6). Genes: COG1914 (Atu3909): Mn2+ and Fe2+ transporters of the NRAMP family; COG1540 (Atu3910): Uncharacterized proteins, homologs of lactam utilization protein B; COG4336 (Atu3911): hypothetical protein possibly connected to lactam utilization and allophanate hydrolase; alhAB (Atu3912): Putative allophanate hydrolase 2, subunits 1 and 2 fusion (EC 3.5.1.54); alhC (Atu3913): Urea carboxylase (EC 6.3.4.6).
